# L-lactate dehydrogenase
KEGG ortholog K00016
Symbol: LDH, ldh
EC: 1.1.1.27

[Reactions catalysed]
- (S)-Lactate + NAD+ <=> Pyruvate + NADH + H+ (R00703)
- 2-Hydroxybutanoic acid + NAD+ <=> 2-Oxobutanoate + NADH + H+ (R01000)
- 3-Mercaptolactate + NAD+ <=> Mercaptopyruvate + NADH + H+ (R03104)

[Pathways]
- Glycolysis / Gluconeogenesis (map00010)
- Cysteine and methionine metabolism (map00270)
- Pyruvate metabolism (map00620)
- Propanoate metabolism (map00640)
- Metabolic pathways (map01100)
- Biosynthesis of secondary metabolites (map01110)
- Microbial metabolism in diverse environments (map01120)
- HIF-1 signaling pathway (map04066)
- Glucagon signaling pathway (map04922)
- Central carbon metabolism in cancer (map05230)

[Diseases]
- Glycogen storage disease (H00069)
- Muscle glycogen storage disease (H01762)
- Glycogen storage disease type XI (H01946)

[Functional classification]
- KEGG Orthology (KO) > Brite Hierarchies > Protein families: signaling and cellular processes > Exosome
- Enzymes > 1. Oxidoreductases > 1.1  Acting on the CH-OH group of donors > 1.1.1  With NAD+ or NADP+ as acceptor > 1.1.1.27  L-lactate dehydrogenase
- Exosome > Exosomal proteins > Exosomal proteins of epithelial cells
- Exosome > Exosomal proteins > Exosomal proteins of breast milk

[Genes in model organisms]
- Homo sapiens (human): LDHAL6A, LDHA, LDHB, LDHC, LDHAL6B
- Mus musculus (house mouse): Ldhal6b, Ldha, Ldhb, Ldhc
- Drosophila melanogaster (fruit fly): Ldh, CG13334
- Caenorhabditis elegans (nematode): ldh-1
- Arabidopsis thaliana (thale cress): AT4G17260
- Bacillus subtilis subsp. subtilis 168: ldh
- Rattus norvegicus (rat): Ldha, Ldhb, Ldhc, Ldhal6b, Ldhal1
- Danio rerio (zebrafish): ldha, ldhba, ldhbb
- Schizosaccharomyces pombe (fission yeast): SPOM_SPAC186.08C
- Oryza sativa japonica (Japanese rice): 4328012, 4339856

[Cross-references]
- COG: COG0039
- GO: 0004459

[References]
- Chung FZ et al. Genomic organization of human lactate dehydrogenase-A gene. Biochem J 231:537-41 (1985) PMID:3000353
